Enzyme: BTK (Bruton tyrosine kinase)
Organism: Homo sapiens
Source: iPTMnet

Substrates (phosphorylation sites) (12):
- CD19 (CD19 molecule): Y500 (HPRD); Y531 (HPRD); PMID 10201980, 10933394, 16497976
- TIRAP (TIR domain containing adaptor protein): Y106 (neXtProt); Y187 (neXtProt); Y86 (neXtProt); Y106 (RLIMS-P); Y86 (RLIMS-P); PMID 16439361, 24840642
- GTF2I (general transcription factor IIi): Y248 (HPRD); Y398 (HPRD); Y503 (HPRD); Y357 (HPRD); Y462 (HPRD); Y378 (HPRD); Y483 (HPRD); Y377 (HPRD); Y482 (HPRD); Y248 (neXtProt); Y357 (neXtProt); Y462 (neXtProt); Y248 (UniProt); Y398 (UniProt); Y503 (UniProt); PMID 11313464, 11373296, 11934902, 9012831, 9837922, 20068231
- DAPP1 (dual adaptor of phosphotyrosine and 3-phosphoinositides 1): Y139 (HPRD); PMID 10880360, 17389395, 19901323
- TEC (tec protein tyrosine kinase): Y206 (neXtProt); Y206 (SIGNOR); PMID 12573241
- ITK (IL2 inducible T cell kinase): Y180 (neXtProt); Y180 (SIGNOR); PMID 12573241
- NLRP3 (NLR family pyrin domain containing 3): Y136 (UniProt); Y140 (UniProt); Y143 (UniProt); Y168 (UniProt); PMID 34554188
- BMX (BMX non-receptor tyrosine kinase): Y216 (HPRD); Y224 (HPRD); Y216 (SIGNOR); Y224 (SIGNOR); PMID 12573241
- STAT5A (signal transducer and activator of transcription 5A): Y694 (HPRD); Y694 (neXtProt); PMID 11413148, 16497976, 17016520, 17389395, 7925280, 8617237
- WAS (WASP actin nucleation promoting factor): Y291 (HPRD); Y291 (SIGNOR); PMID 10068673, 12235133, 12769846, 16497976, 18088087, 19901323, 9742969
- PLCG2 (phospholipase C gamma 2): Y1197 (HPRD); Y1217 (HPRD); Y759 (HPRD); Y1197 (neXtProt); Y1217 (neXtProt); Y753 (neXtProt); Y759 (neXtProt); Y1197 (SIGNOR); Y1217 (SIGNOR); Y753 (SIGNOR); Y759 (SIGNOR); Y753 (UniProt); Y759 (UniProt); PMID 11507089, 16497976, 19901323, 12181444, 7682059, 10498607, 11606584
- BTK (Bruton tyrosine kinase): Y223 (HPRD); Y223 (neXtProt); Y551 (neXtProt); Y223 (RLIMS-P); Y551 (SIGNOR); Y223 (UniProt); PMID 11598012, 12445832, 12573241, 16497976, 8629002, 8630736, 24556163
